Tetrahydrofolate interconversion in Salmonella agona (strain SL483)

Class: One-carbon metabolism

Member: Bifunctional protein FolD, gene folD (SeAg_B0588), UniProt B5EYE2, EC 1.5.1.5, 3.5.4.9
  (6R)-5,10-methylene-5,6,7,8-tetrahydrofolate + NADP(+) = (6R)-5,10-methenyltetrahydrofolate + NADPH [RHEA:22812]
  (6R)-5,10-methenyltetrahydrofolate + H2O = (6R)-10-formyltetrahydrofolate + H(+) [RHEA:23700]
  Function: Catalyzes the oxidation of 5,10-methylenetetrahydrofolate to 5,10-methenyltetrahydrofolate and then the hydrolysis of 5,10-methenyltetrahydrofolate to 10-formyltetrahydrofolate.
  Evidence for the pathway: by sequence model
Member: Serine hydroxymethyltransferase, gene glyA (SeAg_B2710), UniProt B5F1D2, EC 2.1.2.1
  (6R)-5,10-methylene-5,6,7,8-tetrahydrofolate + glycine + H2O = (6S)-5,6,7,8-tetrahydrofolate + L-serine [RHEA:15481]
  Cofactors: pyridoxal 5'-phosphate
  Location: Cytoplasm
  Function: Catalyzes the reversible interconversion of serine and glycine with tetrahydrofolate (THF) serving as the one-carbon carrier. This reaction serves as the major source of one-carbon groups required for the biosynthesis of purines, thymidylate, methionine, and other important biomolecules. Also exhibits THF-independent aldolase activity toward beta-hydroxyamino acids, producing glycine and aldehydes, via a retro-aldol mechanism.
  Evidence for the pathway: by sequence model
